Simplified model for brassinosteroids (BRs) signaling pathway
State-of-the-Art Technologies for Understanding Brassinosteroid Signaling Networks. Haijiao Wang, et al. Int J Mol Sci. 2020 Nov;21(21):8179. PMC7662629, F1

A simplified model for brassinosteroids (BRs) signaling pathway.

Possible Homo sapiens genes, matched automatically to the figure's text: IFITM5, BAK1, YWHAQ, BIN2
